# map1lc3a, microtubule-associated protein 1 light chain 3 alpha (Danio rerio)

Lipid-related gene in the LIPID MAPS Proteome Database (LMP011758). Gene ID 406466. UniProt Q6NX90.

Synonyms: zgc:77094
Similarity: Belongs to the ATG8 family.
GO process: autophagy (IEA)
Domains: Autophagy protein Atg8 ubiquitin like; Ubiquitin-related domain